Subunit: MRC2
Organism: Homo sapiens

Complexes listed under this subunit:
- MRC2 x2 [PDB; PDB:5e4l, PDB:5ao6, PDB:5ao5]